Complex: Limd1-p62-Traf6-Prkcz complex
Organism: Mus musculus
Source: CORUM 5.0

Subunits:
Limd1
Prkcz
Sqstm1
Traf6